# NCOR1-RXRA-THRB complex
Organism: Mammalia
Source: CORUM 5.0

Subunits:
NCOR1
RXRA
THRB